Highly expressed proteins in MII oocytes
Proteome of mouse oocytes at different developmental stages. Shufang Wang, et al. Proc Natl Acad Sci U S A. 2010 Oct 12;107(41):17639-17644. PMC2955136, F3

Highly expressed proteins in MII oocytes. (A) Transcription factors, translation factors, and transcriptional activators expressed in the MII oocyte. Forty-three transcription factors are more prevalent in MII oocytes than in GV oocytes, and they include TCL family proteins TCL1, TCL1b1, TCL1b2, and TCL1b3; 12 translation factors and 20 transcriptional activators are expressed in MII oocytes. (B) Epigenetic modification-related proteins are expressed more abundantly in MII oocytes. The MII oocytes express four histone demethylases, including Padi6, Jmjd3, Fbxl10, and Aof2, five histone acetyltransferases, including Nat11, Hat1, Taf15, Btaf1, and Taf7, six histone deacetylases, including Hdac2, Hdac6, Sirt2, Sirt5, Sap30, and Satb1, and eight histone methyltranferases, including Men1, Mll3, Mllt10, Mllt4, Nsd1, Prmt1, Dpy30, and Carm1. (C) DNA metabolic pathway in MII oocytes. More DNA repair proteins are expressed in MII oocytes than in GV oocytes; they include the single-strand break repair and nucleotide-excision repair proteins. DNA recombination pathway and DNA replication protein families are also more abundant in MII oocytes. Proteins involved in DNA metabolic pathways are highlighted in blue for MII oocytes and red for GV oocytes.

Automatic matches of the figure's words to Homo sapiens gene names (unchecked): MAG, MAX, RELA, SATB1, SAP30, CHD4, NONO, TH, POLD2
